One subsystem of OptFlux repository model iWV1314, a genome-scale metabolic model of an organism that the file does not name: 28 reactions and 25 genes.

reaction | equation | compartment | EC | gene rule | PMID
Glutathione synthetase | gamma-L-glutamyl-L-cysteine_C8H14N2O5S + glycine_C2H5NO2 + ATP_C10H16N5O13P3 -> phosphate_H3O4P + glutathione_C10H17N3O6S + ADP_C10H15N5O10P2 | cytosol | 6.3.2.3 | AO090701000193 | -
Gamma-glutamyltranspeptidase | L-alanine_C3H7NO2 + glutathione_C10H17N3O6S -> L-cysteinylglycine_C5H10N2O3S + L-gamma-glutamyl-L-alanine_C8H14N2O5 | cytosol | 2.3.2.2 | AO090005000169 | -
Gamma-glutamylcyclotransferase | L-gamma-glutamyl-L-alanine_C8H14N2O5 -> L-alanine_C3H7NO2 + 5-oxo-L-proline_C5H7NO3 | cytosol | 2.3.2.4 | - | -
5-oxo-L-prolinase | 2 H2O_H2O + 5-oxo-L-proline_C5H7NO3 + ATP_C10H16N5O13P3 -> phosphate_H3O4P + L-glutamate_C5H9NO4 + ADP_C10H15N5O10P2 | cytosol | 3.5.2.9 | AO090005000956 | -
Gamma-Glutamylcysteine synthetase | L-glutamate_C5H9NO4 + ATP_C10H16N5O13P3 + L-cysteine_C3H7NO2S -> phosphate_H3O4P + gamma-L-glutamyl-L-cysteine_C8H14N2O5S + ADP_C10H15N5O10P2 | cytosol | 6.3.2.2 | AO090012000764 | -
Glutathione synthetase | gamma-L-glutamyl-L-cysteine_C8H14N2O5S + glycine_C2H5NO2 + ATP_C10H16N5O13P3 -> phosphate_H3O4P + glutathione_C10H17N3O6S + ADP_C10H15N5O10P2 | cytosol | 6.3.2.3 | AO090138000051 | -
Gamma-glutamyltranspeptidase | L-alanine_C3H7NO2 + glutathione_C10H17N3O6S -> L-cysteinylglycine_C5H10N2O3S + L-gamma-glutamyl-L-alanine_C8H14N2O5 | cytosol | 2.3.2.2 | AO090009000211 | -
Cysteinylglycinase aminopeptidase | H2O_H2O + L-cysteinylglycine_C5H10N2O3S -> glycine_C2H5NO2 + L-cysteine_C3H7NO2S | cytosol | 3.4.11.2 | - | -
Gamma-glutamyltranspeptidase | L-alanine_C3H7NO2 + glutathione_C10H17N3O6S -> L-cysteinylglycine_C5H10N2O3S + L-gamma-glutamyl-L-alanine_C8H14N2O5 | cytosol | 2.3.2.2 | AO090023000537 | -
Gamma-glutamyltranspeptidase | L-alanine_C3H7NO2 + glutathione_C10H17N3O6S -> L-cysteinylglycine_C5H10N2O3S + L-gamma-glutamyl-L-alanine_C8H14N2O5 | cytosol | 2.3.2.2 | AO090113000029 | -
Glutathione peroxidase | hydrogen peroxide_H2O2 + 2 glutathione_C10H17N3O6S -> 2 H2O_H2O + oxidized glutathione_C20H32N6O12S2 | cytosol | 1.11.1.9 | AO090005000739 | -
5-oxo-L-prolinase | 2 H2O_H2O + 5-oxo-L-proline_C5H7NO3 + ATP_C10H16N5O13P3 -> phosphate_H3O4P + L-glutamate_C5H9NO4 + ADP_C10H15N5O10P2 | cytosol | 3.5.2.9 | AO090005000015 | -
5-oxo-L-prolinase | 2 H2O_H2O + 5-oxo-L-proline_C5H7NO3 + ATP_C10H16N5O13P3 -> phosphate_H3O4P + L-glutamate_C5H9NO4 + ADP_C10H15N5O10P2 | cytosol | 3.5.2.9 | AO090103000420 | -
5-oxo-L-prolinase | 2 H2O_H2O + 5-oxo-L-proline_C5H7NO3 + ATP_C10H16N5O13P3 -> phosphate_H3O4P + L-glutamate_C5H9NO4 + ADP_C10H15N5O10P2 | cytosol | 3.5.2.9 | AO090103000443 | -
Glutathione reductase | oxidized glutathione_C20H32N6O12S2 + NADPH_C21H30N7O17P3 -> NADP(+)_C21H28N7O17P3 + 2 glutathione_C10H17N3O6S | cytosol | 1.6.4.2 | AO090005001092 | -
Glutathione S-transferase | RX + glutathione_C10H17N3O6S -> oxidized glutathione_C20H32N6O12S2 + HX | cytosol | 2.5.1.18 | AO090005000973 | -
Glutathione reductase | oxidized glutathione_C20H32N6O12S2 + NADPH_C21H30N7O17P3 -> NADP(+)_C21H28N7O17P3 + 2 glutathione_C10H17N3O6S | cytosol | 1.8.1.7 | AO090005001092 | -
Glutathione S-transferase | RX + glutathione_C10H17N3O6S -> oxidized glutathione_C20H32N6O12S2 + HX | cytosol | 2.5.1.18 | AO090003000631 | -
Glutathione S-transferase | RX + glutathione_C10H17N3O6S -> oxidized glutathione_C20H32N6O12S2 + HX | cytosol | 2.5.1.18 | ZY087096 | -
Glutathione S-transferase | RX + glutathione_C10H17N3O6S -> oxidized glutathione_C20H32N6O12S2 + HX | cytosol | 2.5.1.18 | AO090023000353 | -
Glutathione S-transferase | RX + glutathione_C10H17N3O6S -> oxidized glutathione_C20H32N6O12S2 + HX | cytosol | 2.5.1.18 | AO090012000112 | -
Glutathione S-transferase | RX + glutathione_C10H17N3O6S -> oxidized glutathione_C20H32N6O12S2 + HX | cytosol | 2.5.1.18 | AO090012000378 | -
Glutathione S-transferase | RX + glutathione_C10H17N3O6S -> oxidized glutathione_C20H32N6O12S2 + HX | cytosol | 2.5.1.18 | AO090102000478 | -
Glutathione S-transferase | RX + glutathione_C10H17N3O6S -> oxidized glutathione_C20H32N6O12S2 + HX | cytosol | 2.5.1.18 | AO090103000134 | -
Glutathione S-transferase | RX + glutathione_C10H17N3O6S -> oxidized glutathione_C20H32N6O12S2 + HX | cytosol | 2.5.1.18 | AO090003001039 | -
Glutathione S-transferase | RX + glutathione_C10H17N3O6S -> oxidized glutathione_C20H32N6O12S2 + HX | cytosol | 2.5.1.18 | AO090102000005 | -
Glutathione S-transferase | RX + glutathione_C10H17N3O6S -> oxidized glutathione_C20H32N6O12S2 + HX | cytosol | 2.5.1.18 | AO090103000485 | -
Glutathione S-transferase | RX + glutathione_C10H17N3O6S -> oxidized glutathione_C20H32N6O12S2 + HX | cytosol | 2.5.1.18 | AO090103000149 | -

Genes: AO090701000193, AO090012000764, AO090138000051, AO090005000169, AO090009000211, AO090023000537, AO090113000029, AO090005000956, AO090005000015, AO090005001092, AO090005000739, AO090005000973, AO090003000631, AO090103000420, AO090103000443, ZY087096, AO090023000353, AO090012000112, AO090012000378, AO090102000478, AO090103000134, AO090003001039, AO090102000005, AO090103000485, AO090103000149

Subsystem: Glutathione biosynthesis